Signaling pathways triggered by TLR3, TLR4 and TLR1–TLR2
The roles of TLRs, RLRs and NLRs in pathogen recognition. Taro Kawai, et al. Int Immunol. 2009 Apr;21(4):317-337. PMC2721684, F1

Signaling pathways triggered by TLR3, TLR4 and TLR1–TLR2. (A) The TLR4–MD-2 complex engages with LPS on the cell surface via LBP and CD14 (data not shown) and then recruits a TIR domain-containing adapter complex including TIRAP and MyD88. The TLR4–MD-2–LPS complex is subsequently trafficked to the endosome, where it recruits TRAM and TRIF adapters. (B) TIRAP–MyD88 recruits IRAK family members and TRAF6 to activate TAK1. (C) The TAK1 complex activates the IKK complex composed of IKKα, IKKβ and NEMO (IKKγ), which catalyze phosphorylation of IκB proteins. Phosphorylated IκB proteins are degraded, allowing NF-κB to translocate to the nucleus. (D) TAK1 simultaneously activates the MAPK pathway. The activation of NF-κB and MAPK results in induction of inflammatory cytokine genes (MyD88-dependent pathway). TRAM–TRIF recruits (E) TRAF6 and RIP-1 for activation of TAK1 as well as (F) TRAF3 for activation of TBK1–IKKi that phosphorylates and activates IRF3. Whereas NF-κB and MAPK regulate expression of inflammatory cytokine genes in both pathways, IRF3 regulates expression of type I IFN in the TRIF-dependent pathway only. (G) TLR3 resides in the endosome and recognizes dsRNA. It recruits TRIF to activate the TRIF-dependent pathway. (H) TLR1–TLR2 recognizes bacterial triacylated lipopeptide and recruits TIRAP and MyD88 at the plasma membrane to activate the MyD88-dependent pathway.

Possible Homo sapiens genes, matched automatically to the figure's text: TLR4, TLR3, TIRAP, MYD88, IRAK2, IRAK1, IRAK4, TRAF6, TRAF3, TBK1, IRF3
